Category: Neurologic Symptoms
Organism: Homo sapiens
Source: DisGeNet, disease

Members (5):
- ALDH5A1, ATP7A, CNDP1, GDNF, PITX3